fenoprop
Rattus norvegicus, Comparative Toxicogenomics Database, MeSH C009264

Fenoprop results in increased expression of protein:
- Gsta3 (PMID 8914623)

Fenoprop results in decreased expression of protein:
- Gstm2 (PMID 8914623)
